Organism: Dinoroseobacter shibae (strain DSM 16493 / NCIMB 14021 / DFL 12)

Member: Bifunctional protein GlmU, gene glmU (Dshi_1294), UniProt A8LIS2, EC 2.7.7.23, 2.3.1.157
  alpha-D-glucosamine 1-phosphate + acetyl-CoA = N-acetyl-alpha-D-glucosamine 1-phosphate + CoA + H(+) [RHEA:13725]
  N-acetyl-alpha-D-glucosamine 1-phosphate + UTP + H(+) = UDP-N-acetyl-alpha-D-glucosamine + diphosphate [RHEA:13509]
  Cofactors: Mg(2+)
  Location: Cytoplasm
  Evidence for the pathway: by sequence model

Pathway: LPS lipid A biosynthesis (bacterial outer membrane biogenesis) in Dinoroseobacter shibae (strain DSM 16493 / NCIMB 14021 / DFL 12).
